Schematic description of kinase signaling pathways in Amyotrophic lateral sclerosis
Protein kinases in neurodegenerative diseases: current understandings and implications for drug discovery. Xiaolei Wu, et al. Signal Transduct Target Ther. 2025;10(NA). PMC12056177, F10

Schematic description of kinase signaling pathways in Amyotrophic lateral sclerosis. ALS genes encoding protein kinases, such as TBK1 and NEK1, affect the proteostasis process, autophagy, and DNA damage. TBK1 phosphorylates OPTN and p62, leading to autophagy clearance and thus ensuring efficient degradation of ubiquitinated mitochondria. TBK1 inactivates RIPK1 and loss of TBK1 boosts RIPK1 activation and promotes cell death. NEK1 mutations disable DNA damage response and its deficiency reduced the phosphorylation of VPS26B, leading to disruption of endosomal transport and further dysfunction of mitochondria and lysosome. Several kinases are involved in the phosphorylation of TDP-43 and others. The decrease of AKT activity in ALS leads to the upregulated GSK3β activity, contributing to TDP-43-induced axonal degeneration. c-Abl kinase mediates the accumulation of toxic FUS by phosphorylating FUS. Proteins abnormally aggregated alter the kinase signaling networks, eventually leading to cell death of motor neurons. This figure was created with BioRender.com

Automatic matches of the figure's words to Homo sapiens gene names (unchecked): TTBK1, TTBK2, FUS, SOD1, C9orf72, PTEN, NEK1, TBK1, RIPK1, RIPK3, MLKL, WDR41, ULK1, OPTN, VPS26B
